Curated chemical-gene interactions, Comparative Toxicogenomics Database (part 16 of 18)
Organism: Homo sapiens

- Tamoxifen inhibits the reaction [the compound inhibits the reaction [[KCNMA1 protein binds to KCNMB1 protein] which results in increased positive regulation of apoptotic DNA fragmentation]], in HEK293 Cells (PMID 21413024)
- 2-(4-morpholinyl)-8-phenyl-4H-1-benzopyran-4-one promotes the reaction [the compound results in increased positive regulation of apoptotic process], in Human Umbilical Vein Endothelial Cells (PMID 25373458)
- AICA ribonucleotide promotes the reaction [Resveratrol inhibits the reaction [the compound results in increased positive regulation of apoptotic process]], in Human Umbilical Vein Endothelial Cells (PMID 26188290)
- albiflorin inhibits the reaction [[Palmitic Acid co-treated with the compound] results in increased positive regulation of apoptotic process], in Kidney (PMID 37523837)
- diallyl trisulfide inhibits the reaction [the compound results in increased positive regulation of apoptotic process], in Human Umbilical Vein Endothelial Cells (PMID 31115753)
- DNM1L protein inhibits the reaction [diallyl trisulfide inhibits the reaction [the compound results in increased positive regulation of apoptotic process]], in Human Umbilical Vein Endothelial Cells (PMID 31115753)
- DNM1L protein promotes the reaction [the compound results in increased positive regulation of apoptotic process], in Human Umbilical Vein Endothelial Cells (PMID 31115753)
- dorsomorphin inhibits the reaction [Resveratrol inhibits the reaction [the compound results in increased positive regulation of apoptotic process]], in Human Umbilical Vein Endothelial Cells (PMID 26188290)
- the compound affects positive regulation of apoptotic process, in PC12 Cells (PMID 24218232)
- [the compound co-treated with ICG 001] results in increased positive regulation of apoptotic process, in Human Umbilical Vein Endothelial Cells (PMID 35385194)
- the compound inhibits the reaction [[KCNMA1 protein binds to KCNMB1 protein] which results in increased positive regulation of apoptotic process], in HEK293 Cells (PMID 21413024)
- the compound inhibits the reaction [Metformin results in increased positive regulation of apoptotic process], in Hep G2 Cells (PMID 33838154)
- the compound results in increased positive regulation of apoptotic process, in MCF-7 Cells (PMID 25506409)
- the compound results in increased positive regulation of apoptotic process, in Human Umbilical Vein Endothelial Cells (PMID 25373458, 26188290, 31115753)
- the compound results in increased positive regulation of apoptotic process, in Eye, Retina, Endothelial Cells, Cell Line (PMID 39719253)
- MitoTEMPO inhibits the reaction [the compound results in increased positive regulation of apoptotic process], in Human Umbilical Vein Endothelial Cells (PMID 31115753)
- NS 1619 inhibits the reaction [the compound inhibits the reaction [[KCNMA1 protein binds to KCNMB1 protein] which results in increased positive regulation of apoptotic process]], in HEK293 Cells (PMID 21413024)
- [Palmitic Acid co-treated with the compound] results in increased positive regulation of apoptotic process, in Kidney (PMID 37523837)
- Panax notoginseng extract inhibits the reaction [[the compound co-treated with ICG 001] results in increased positive regulation of apoptotic process], in Human Umbilical Vein Endothelial Cells (PMID 35385194)
- Panax notoginseng extract inhibits the reaction [the compound results in increased positive regulation of apoptotic process], in Human Umbilical Vein Endothelial Cells (PMID 35385194)
- Quercetin promotes the reaction [the compound results in increased positive regulation of apoptotic process], in Human Umbilical Vein Endothelial Cells (PMID 25373458)
- Resveratrol inhibits the reaction [the compound affects positive regulation of apoptotic process], in PC12 Cells (PMID 24218232)
- Resveratrol inhibits the reaction [the compound results in increased positive regulation of apoptotic process], in Human Umbilical Vein Endothelial Cells (PMID 26188290)
- Resveratrol inhibits the reaction [the compound results in increased positive regulation of apoptotic process], in Eye, Retina, Endothelial Cells, Cell Line (PMID 39719253)
- SIRT1 protein promotes the reaction [Resveratrol inhibits the reaction [the compound results in increased positive regulation of apoptotic process]], in Eye, Retina, Endothelial Cells, Cell Line (PMID 39719253)
- Tamoxifen inhibits the reaction [the compound inhibits the reaction [[KCNMA1 protein binds to KCNMB1 protein] which results in increased positive regulation of apoptotic process]], in HEK293 Cells (PMID 21413024)
- [TNF protein co-treated with the compound deficiency] results in increased positive regulation of apoptotic process, in Cell Line, Tumor (PMID 23041229)
- U 0126 promotes the reaction [the compound results in increased positive regulation of apoptotic process], in Human Umbilical Vein Endothelial Cells (PMID 25373458)
- zhenwu decoction inhibits the reaction [[Palmitic Acid co-treated with the compound] results in increased positive regulation of apoptotic process], in Kidney (PMID 37523837)
- [homoeriodictyol co-treated with the compound] results in increased positive regulation of appetite (PMID 28834253)
- [the compound deficiency co-treated with Oligomycins] results in decreased positive regulation of ATP biosynthetic process, in HL-60 Cells (PMID 24307199)
- [Lapatinib metabolite co-treated with the compound deficiency] results in decreased positive regulation of ATP biosynthetic process, in Hep G2 Cells (PMID 26958860)
- the compound deficiency results in increased positive regulation of autophagic cell death, in Ovary, Cell Line, Tumor (PMID 17825886)
- AKR1B1 protein promotes the reaction [the compound results in increased positive regulation of cell death], in Retinal Pigment Epithelium, Cell Line (PMID 25451566)
- glucogallin inhibits the reaction [the compound results in increased positive regulation of cell death], in Retinal Pigment Epithelium, Cell Line (PMID 25451566)
- the compound deficiency results in increased positive regulation of cell death, in Mammary Glands, Human, Cell Line, Tumor (PMID 25482950)
- the compound deficiency results in increased positive regulation of cell death, in MCF-7 Cells (PMID 25719685)
- the compound inhibits the reaction [kaempferol results in increased positive regulation of cell death], in MCF-7 Cells (PMID 25719685)
- the compound results in increased positive regulation of cell death, in Retinal Pigment Epithelium, Cell Line (PMID 25451566)
- the compound results in increased positive regulation of cell death, in MCF-7 Cells (PMID 25506409)
- the compound results in increased positive regulation of cell killing, in MCF-7 Cells (PMID 25506409)
- the compound promotes the reaction [sodium arsenite results in increased positive regulation of cell-matrix adhesion], in Megakaryocytes, Cell Line (PMID 28264687)
- [Oxygen deficiency co-treated with the compound deficiency] results in decreased positive regulation of cell migration, in Human Umbilical Vein Endothelial Cells (PMID 37643320)
- tanshinone inhibits the reaction [[Oxygen deficiency co-treated with the compound deficiency] results in decreased positive regulation of cell migration], in Human Umbilical Vein Endothelial Cells (PMID 37643320)
- 2-(4-morpholinyl)-8-phenyl-4H-1-benzopyran-4-one promotes the reaction [the compound results in decreased positive regulation of cell population proliferation], in Human Umbilical Vein Endothelial Cells (PMID 25373458)
- AKT activator SC79 inhibits the reaction [FOXP1 protein inhibits the reaction [the compound results in increased positive regulation of cell population proliferation]], in Mesangial Cells, Cells, Cultured (PMID 31494106)
- AR C155858 inhibits the reaction [the compound results in increased positive regulation of cell population proliferation], in Cell Line, Tumor (PMID 29253765)
- [cobaltous chloride co-treated with the compound] results in increased positive regulation of cell population proliferation, in Retina, Endothelial Cells, Cells, Cultured (PMID 25192544)
- FOXP1 protein inhibits the reaction [the compound results in increased positive regulation of cell population proliferation], in Mesangial Cells, Cells, Cultured (PMID 31494106)
- the compound affects positive regulation of cell population proliferation, in Hep G2 Cells (PMID 24064760)
- the compound deficiency results in decreased positive regulation of cell population proliferation, in MCF-7 Cells (PMID 25719685)
- the compound inhibits the reaction [kaempferol results in decreased positive regulation of cell population proliferation], in MCF-7 Cells (PMID 25719685)
- the compound promotes the reaction [Cadmium results in increased positive regulation of cell population proliferation], in Hep G2 Cells (PMID 39191366)
- the compound results in decreased positive regulation of cell population proliferation, in Human Umbilical Vein Endothelial Cells (PMID 25373458)
- the compound results in increased positive regulation of cell population proliferation, in Retina, Endothelial Cells, Cells, Cultured (PMID 25192544)
- the compound results in increased positive regulation of cell population proliferation, in Retina, Endothelial Cells (PMID 20524146)
- the compound results in increased positive regulation of cell population proliferation, in Cell Line, Tumor (PMID 29253765)
- the compound results in increased positive regulation of cell population proliferation, in Mesangial Cells, Cells, Cultured (PMID 31494106)
- the compound results in increased positive regulation of cell population proliferation, in Mesangial Cells (PMID 36066211)
- manganese(III)-tetrakis(4-benzoic acid)porphyrin inhibits the reaction [the compound results in increased positive regulation of cell population proliferation], in Retina, Endothelial Cells (PMID 20524146)
- [Oxygen deficiency co-treated with the compound deficiency] results in decreased positive regulation of cell population proliferation, in Human Umbilical Vein Endothelial Cells (PMID 37643320)
- Quercetin promotes the reaction [the compound results in decreased positive regulation of cell population proliferation], in Human Umbilical Vein Endothelial Cells (PMID 25373458)
- Resveratrol inhibits the reaction [the compound affects positive regulation of cell population proliferation], in Hep G2 Cells (PMID 24064760)
- scutellarin inhibits the reaction [[cobaltous chloride co-treated with the compound] results in increased positive regulation of cell population proliferation], in Retina, Endothelial Cells, Cells, Cultured (PMID 25192544)
- swietenine inhibits the reaction [the compound results in increased positive regulation of cell population proliferation], in Mesangial Cells (PMID 36066211)
- tanshinone inhibits the reaction [[Oxygen deficiency co-treated with the compound deficiency] results in decreased positive regulation of cell population proliferation], in Human Umbilical Vein Endothelial Cells (PMID 37643320)
- Thenoyltrifluoroacetone inhibits the reaction [the compound results in increased positive regulation of cell population proliferation], in Retina, Endothelial Cells (PMID 20524146)
- U 0126 promotes the reaction [the compound results in decreased positive regulation of cell population proliferation], in Human Umbilical Vein Endothelial Cells (PMID 25373458)
- [Oxygen deficiency co-treated with the compound deficiency] results in decreased positive regulation of cell-substrate adhesion, in Human Umbilical Vein Endothelial Cells (PMID 37643320)
- tanshinone inhibits the reaction [[Oxygen deficiency co-treated with the compound deficiency] results in decreased positive regulation of cell-substrate adhesion], in Human Umbilical Vein Endothelial Cells (PMID 37643320)
- aucubin inhibits the reaction [[the compound co-treated with TGFB1 protein] results in increased positive regulation of cellular response to oxidative stress], in Liver (PMID 35961541)
- the compound deficiency results in increased positive regulation of cysteine-type endopeptidase activity, in Gastric Mucosa, Cell Line, Tumor (PMID 35427737)
- Furans analog inhibits the reaction [the compound results in increased positive regulation of cytosolic calcium ion concentration], in Erythrocytes (PMID 28911973)
- the compound results in increased positive regulation of cytosolic calcium ion concentration, in Erythrocytes (PMID 28911973)
- [homoeriodictyol co-treated with the compound] results in increased positive regulation of eating behavior (PMID 28834253)
- [cobaltous chloride co-treated with the compound] results in increased positive regulation of endothelial cell migration, in Retina, Endothelial Cells, Cells, Cultured (PMID 25192544)
- scutellarin inhibits the reaction [[cobaltous chloride co-treated with the compound] results in increased positive regulation of endothelial cell migration], in Retina, Endothelial Cells, Cells, Cultured (PMID 25192544)
- Furans analog inhibits the reaction [the compound results in increased positive regulation of erythrocyte apoptotic process], in Erythrocytes (PMID 28911973)
- the compound results in increased positive regulation of erythrocyte apoptotic process, in Erythrocytes (PMID 28911973)
- AKT activator SC79 inhibits the reaction [FOXP1 protein inhibits the reaction [the compound results in increased positive regulation of extracellular matrix constituent secretion]], in Mesangial Cells, Cells, Cultured (PMID 31494106)
- FOXP1 protein inhibits the reaction [the compound results in increased positive regulation of extracellular matrix constituent secretion], in Mesangial Cells, Cells, Cultured (PMID 31494106)
- the compound results in increased positive regulation of extracellular matrix constituent secretion, in Mesangial Cells, Cells, Cultured (PMID 31494106)
- the compound results in increased positive regulation of ferroptosis, in Eye, Retina, Endothelial Cells, Cell Line (PMID 39719253)
- Resveratrol inhibits the reaction [the compound results in increased positive regulation of ferroptosis], in Eye, Retina, Endothelial Cells, Cell Line (PMID 39719253)
- SIRT1 protein promotes the reaction [Resveratrol inhibits the reaction [the compound results in increased positive regulation of ferroptosis]], in Eye, Retina, Endothelial Cells, Cell Line (PMID 39719253)
- [homoeriodictyol results in increased positive regulation of glucose import] which results in increased uptake of the compound, in Colon, Caco-2 Cells (PMID 28192456)
- Phlorhizin inhibits the reaction [[homoeriodictyol results in increased positive regulation of glucose import] which results in increased uptake of the compound], in Colon, Caco-2 Cells (PMID 28192456)
- ATF4 protein promotes the reaction [[Potassium Dichromate results in increased positive regulation of glycolytic process] which results in decreased abundance of the compound], in A549 Cells (PMID 32569804)
- [the compound deficiency co-treated with Galactose co-treated with Amino Acids co-treated with Pyruvic Acid] results in increased positive regulation of glycolytic process, in Mammary Glands, Human, Cell Line, Tumor (PMID 27358235)
- [ochratoxin A results in increased positive regulation of glycolytic process] which results in decreased abundance of the compound, in Gastric Mucosa, Cell Line, Transformed (PMID 32835834)
- [Potassium Dichromate results in increased positive regulation of glycolytic process] which results in decreased abundance of the compound, in A549 Cells (PMID 32569804)
- the compound results in increased positive regulation of inflammatory response, in Kidney Tubules, Proximal, Cell Line (PMID 38115276)
- the compound results in increased positive regulation of inflammatory response, in Eye, Retina, Endothelial Cells, Cell Line (PMID 39719253)
- huai qi huang inhibits the reaction [the compound results in increased positive regulation of inflammatory response], in Kidney Tubules, Proximal, Cell Line (PMID 38115276)
- Resveratrol inhibits the reaction [the compound results in increased positive regulation of inflammatory response], in Eye, Retina, Endothelial Cells, Cell Line (PMID 39719253)
- SIRT1 protein promotes the reaction [Resveratrol inhibits the reaction [the compound results in increased positive regulation of inflammatory response]], in Eye, Retina, Endothelial Cells, Cell Line (PMID 39719253)
- 4-hydroxyisoleucine promotes the reaction [the compound results in increased positive regulation of insulin secretion involved in cellular response to glucose stimulus], in Islets of Langerhans (PMID 9519714)
- the compound inhibits the reaction [[KCNMA1 protein binds to KCNMB1 protein] which results in increased positive regulation of large conductance calcium-activated potassium channel activity], in HEK293 Cells (PMID 21413024)
- NS 1619 inhibits the reaction [the compound inhibits the reaction [[KCNMA1 protein binds to KCNMB1 protein] which results in increased positive regulation of large conductance calcium-activated potassium channel activity]], in HEK293 Cells (PMID 21413024)
- Tamoxifen inhibits the reaction [the compound inhibits the reaction [[KCNMA1 protein binds to KCNMB1 protein] which results in increased positive regulation of large conductance calcium-activated potassium channel activity]], in HEK293 Cells (PMID 21413024)
- the compound results in increased positive regulation of leukocyte adhesion to vascular endothelial cell, in Human Umbilical Vein Endothelial Cells (PMID 23111892)
- sarpogrelate inhibits the reaction [the compound results in increased positive regulation of leukocyte adhesion to vascular endothelial cell], in Human Umbilical Vein Endothelial Cells (PMID 23111892)
- the compound results in increased positive regulation of leukocyte cell-cell adhesion, in Human Umbilical Vein Endothelial Cells, Cells, Cultured (PMID 23329836)
- manganese chloride inhibits the reaction [the compound results in increased positive regulation of leukocyte cell-cell adhesion], in Human Umbilical Vein Endothelial Cells, Cells, Cultured (PMID 23329836)
- the compound results in increased positive regulation of lipid catabolic process, in Eye, Retina, Endothelial Cells, Cell Line (PMID 39719253)
- Resveratrol inhibits the reaction [the compound results in increased positive regulation of lipid catabolic process], in Eye, Retina, Endothelial Cells, Cell Line (PMID 39719253)
- SIRT1 protein promotes the reaction [Resveratrol inhibits the reaction [the compound results in increased positive regulation of lipid catabolic process]], in Eye, Retina, Endothelial Cells, Cell Line (PMID 39719253)
- the compound results in increased positive regulation of lipid storage, in Adipocytes, Cells, Cultured (PMID 30971429)
- [the compound results in increased positive regulation of lipid storage] which results in increased uptake of Triglycerides, in Adipocytes, Cells, Cultured (PMID 30971429)
- GSK-2816126 inhibits the reaction [the compound results in increased positive regulation of lipid storage], in Adipocytes, Cells, Cultured (PMID 30971429)
- [the compound deficiency co-treated with Galactose co-treated with Amino Acids co-treated with Pyruvic Acid] results in increased positive regulation of mitochondrial ATP synthesis coupled electron transport, in Mammary Glands, Human, Cell Line, Tumor (PMID 27358235)
- albiflorin inhibits the reaction [[Palmitic Acid co-treated with the compound] results in increased positive regulation of mitochondrial depolarization], in Kidney (PMID 37523837)
- [Palmitic Acid co-treated with the compound] results in increased positive regulation of mitochondrial depolarization, in Kidney (PMID 37523837)
- zhenwu decoction inhibits the reaction [[Palmitic Acid co-treated with the compound] results in increased positive regulation of mitochondrial depolarization], in Kidney (PMID 37523837)
- glucogallin inhibits the reaction [the compound results in decreased positive regulation of mitochondrial membrane potential], in Retinal Pigment Epithelium, Cell Line (PMID 25451566)
- [the compound deficiency co-treated with Galactose co-treated with Amino Acids co-treated with Pyruvic Acid] inhibits the reaction [Resveratrol results in decreased positive regulation of mitochondrial membrane potential], in Mammary Glands, Human, Cell Line, Tumor (PMID 27358235)
- the compound results in decreased positive regulation of mitochondrial membrane potential, in Retinal Pigment Epithelium, Cell Line (PMID 25451566)
- the compound affects positive regulation of monocyte chemotactic protein-1 production, in Endothelial Cells, Cells, Cultured (PMID 24436987)
- the compound affects positive regulation of monocyte chemotactic protein-1 production, in Endothelial Cells, Cell Line (PMID 24513509)
- [Resveratrol affects the localization of RELA protein] inhibits the reaction [the compound affects positive regulation of monocyte chemotactic protein-1 production], in Endothelial Cells, Cells, Cultured (PMID 24436987)
- Resveratrol inhibits the reaction [the compound affects positive regulation of monocyte chemotactic protein-1 production], in Endothelial Cells, Cells, Cultured (PMID 24436987)
- Resveratrol inhibits the reaction [the compound affects positive regulation of monocyte chemotactic protein-1 production], in Endothelial Cells, Cell Line (PMID 24513509)
- [cobaltous chloride co-treated with the compound] results in increased positive regulation of NAD(P)H oxidase activity, in Retina, Endothelial Cells, Cells, Cultured (PMID 25192544)
- diphenyleneiodonium inhibits the reaction [[cobaltous chloride co-treated with the compound] results in increased positive regulation of NAD(P)H oxidase activity], in Retina, Endothelial Cells, Cells, Cultured (PMID 25192544)
- scutellarin inhibits the reaction [[cobaltous chloride co-treated with the compound] results in increased positive regulation of NAD(P)H oxidase activity], in Retina, Endothelial Cells, Cells, Cultured (PMID 25192544)
- apigenin-6,8-di-C-glycopyranoside inhibits the reaction [the compound results in increased positive regulation of NIK/NF-kappaB signaling], in Human Umbilical Vein Endothelial Cells (PMID 26766560)
- the compound results in increased positive regulation of NIK/NF-kappaB signaling, in Human Umbilical Vein Endothelial Cells (PMID 26766560)
- scolymoside inhibits the reaction [the compound results in increased positive regulation of NIK/NF-kappaB signaling], in Human Umbilical Vein Endothelial Cells (PMID 26766560)
- the compound results in increased positive regulation of NLRP3 inflammasome complex assembly, in Kidney Tubules, Proximal, Epithelial Cells, Cell Line (PMID 37473909)
- loganin inhibits the reaction [the compound results in increased positive regulation of NLRP3 inflammasome complex assembly], in Kidney Tubules, Proximal, Epithelial Cells, Cell Line (PMID 37473909)
- the compound deficiency results in increased positive regulation of organelle assembly, in Caco-2 Cells, Lysosomes (PMID 34580807)
- U 0126 inhibits the reaction [the compound deficiency results in increased positive regulation of organelle assembly], in Caco-2 Cells, Lysosomes (PMID 34580807)
- the compound affects positive regulation of peptidyl-serine phosphorylation of STAT protein, in Hep G2 Cells (PMID 24064760)
- the compound promotes the reaction [sodium arsenite results in increased positive regulation of platelet activation], in Blood (PMID 28264687)
- GLO1 inhibits the reaction [the compound results in increased positive regulation of post-translational protein modification], in Aorta, Endothelial Cells, Cells, Cultured (PMID 19833897)
- the compound results in increased positive regulation of post-translational protein modification, in Aorta, Endothelial Cells, Cells, Cultured (PMID 19833897)
- SOD2 inhibits the reaction [the compound results in increased positive regulation of post-translational protein modification], in Aorta, Endothelial Cells, Cells, Cultured (PMID 19833897)
- UCP1 inhibits the reaction [the compound results in increased positive regulation of post-translational protein modification], in Aorta, Endothelial Cells, Cells, Cultured (PMID 19833897)
- the compound results in decreased positive regulation of protein serine/threonine kinase activity, in Human Umbilical Vein Endothelial Cells (PMID 26188290)
- Resveratrol inhibits the reaction [the compound results in decreased positive regulation of protein serine/threonine kinase activity], in Human Umbilical Vein Endothelial Cells (PMID 26188290)
- bellidifolin inhibits the reaction [[Oxygen deficiency co-treated with the compound deficiency] results in increased positive regulation of pyroptosis], in Brain, Pericytes, Cell Line (PMID 37127800)
- the compound results in increased positive regulation of pyroptosis, in Kidney Tubules, Proximal, Epithelial Cells, Cell Line (PMID 37473909)
- loganin inhibits the reaction [the compound results in increased positive regulation of pyroptosis], in Kidney Tubules, Proximal, Epithelial Cells, Cell Line (PMID 37473909)
- [Oxygen deficiency co-treated with the compound deficiency] results in increased positive regulation of pyroptosis, in Brain, Pericytes, Cell Line (PMID 37127800)
- Acetylcysteine inhibits the reaction [the compound promotes the reaction [4-Nitroquinoline-1-oxide results in increased positive regulation of reactive oxygen species biosynthetic process]], in Liver, Hepatocytes, Cell Line, Tumor (PMID 32942007)
- AKT activator SC79 inhibits the reaction [FOXP1 protein inhibits the reaction [the compound results in increased positive regulation of reactive oxygen species biosynthetic process]], in Mesangial Cells, Cells, Cultured (PMID 31494106)
- albiflorin inhibits the reaction [[Palmitic Acid co-treated with the compound] results in increased positive regulation of reactive oxygen species biosynthetic process], in Kidney (PMID 37523837)
- Allopurinol inhibits the reaction [the compound results in increased positive regulation of reactive oxygen species biosynthetic process], in Hep G2 Cells (PMID 23647015)
- alpha-Tocopherol inhibits the reaction [the compound results in increased positive regulation of reactive oxygen species biosynthetic process], in HEK293 Cells (PMID 12531891)
- bellidifolin inhibits the reaction [[[[Oxygen deficiency co-treated with the compound deficiency] affects the localization of GSDMD protein alternative form] which results in increased positive regulation of reactive oxygen species biosynthetic process] which results in increased abundance of Reactive Oxygen Species], in Brain, Pericytes, Mitochondria, Mitochondrial Membranes, Cell Line (PMID 37127800)
- [cobaltous chloride co-treated with the compound] results in increased positive regulation of reactive oxygen species biosynthetic process, in Retina, Endothelial Cells, Cells, Cultured (PMID 25192544)
- Deoxyglucose inhibits the reaction [the compound results in increased positive regulation of reactive oxygen species biosynthetic process], in HEK293 Cells (PMID 12531891)
- diallyl trisulfide inhibits the reaction [the compound results in increased positive regulation of reactive oxygen species biosynthetic process], in Human Umbilical Vein Endothelial Cells, Cytoplasm (PMID 31115753)
- diallyl trisulfide inhibits the reaction [the compound results in increased positive regulation of reactive oxygen species biosynthetic process], in Human Umbilical Vein Endothelial Cells, Mitochondria (PMID 31115753)
- diphenyleneiodonium inhibits the reaction [[cobaltous chloride co-treated with the compound] results in increased positive regulation of reactive oxygen species biosynthetic process], in Retina, Endothelial Cells, Cells, Cultured (PMID 25192544)
- DNM1L protein inhibits the reaction [diallyl trisulfide inhibits the reaction [the compound results in increased positive regulation of reactive oxygen species biosynthetic process]], in Human Umbilical Vein Endothelial Cells, Cytoplasm (PMID 31115753)
- DNM1L protein inhibits the reaction [diallyl trisulfide inhibits the reaction [the compound results in increased positive regulation of reactive oxygen species biosynthetic process]], in Human Umbilical Vein Endothelial Cells, Mitochondria (PMID 31115753)
- DNM1L protein promotes the reaction [the compound results in increased positive regulation of reactive oxygen species biosynthetic process], in Human Umbilical Vein Endothelial Cells, Cytoplasm (PMID 31115753)
- DNM1L protein promotes the reaction [the compound results in increased positive regulation of reactive oxygen species biosynthetic process], in Human Umbilical Vein Endothelial Cells, Mitochondria (PMID 31115753)
- dorsomorphin inhibits the reaction [Resveratrol inhibits the reaction [the compound results in increased positive regulation of reactive oxygen species biosynthetic process]], in Human Umbilical Vein Endothelial Cells (PMID 26188290)

Compound: Glucose (MeSH D005947)
